Ortholog: glial cell derived neurotrophic factor
KEGG ortholog K05452
Symbol: GDNF

Pathways:
- MAPK signaling pathway (map04010)
- Calcium signaling pathway (map04020)
- PI3K-Akt signaling pathway (map04151)
- map04900 (map04900)

Diseases:
- Hirschsprung disease (H00910)

Functional classification:
- KEGG Orthology (KO) > Brite Hierarchies > Protein families: signaling and cellular processes > Cytokines and neuropeptides
- Cytokines and neuropeptides > Cytokines > Growth factors (RTK binding)

Genes in model organisms:
- Homo sapiens (human): GDNF
- Mus musculus (house mouse): Gdnf
- Rattus norvegicus (rat): Gdnf
- Danio rerio (zebrafish): gdnfb, gdnfa

Cross-references:
- GO: 0030116

References:
- Lin LF et al. GDNF: a glial cell line-derived neurotrophic factor for midbrain dopaminergic neurons. Science 260:1130-2 (1993) PMID:8493557
